MNXR187421: aminodeoxychorismate synthase

Reaction: chorismate + L-glutamine = L-glutamate
Not balanced or not checked.
EC numbers: 2.6.1.85 (aminodeoxychorismate synthase)

The same reaction in each source database:
- ModelSEED rxn47399: L-Glutamine + Chorismate = L-Glutamate
